Protein: GAB1 (GRB2 associated binding protein 1)
Species: Homo sapiens
Database: PhosphoSitePlus regulatory sites
Protein type: Adaptor/scaffold; Motility/polarity/chemotaxis
UniProt: Q13480

Modified sites with a known effect (12):
- Y83 phosphorylation: KKEFENSyIFDINTI | domain PH | process: cytoskeletal reorganization | PMID 22751113
- Y242 phosphorylation: FFQQQMIyDSPPSRA | function: molecular association, regulation | protein binding: CDK6 (induced) | note: promotes HGF-induced DNA synthesis | PMID 19881549
- Y259 phosphorylation: ASVDSSLyNLPRSYS | function: molecular association, regulation | protein binding: CDK6 (induced) | note: promotes HGF-induced DNA synthesis | PMID 19881549
- Y317 phosphorylation: PPTPGNTyQIPRTFP | function: molecular association, regulation | protein binding: RASA1 (induced); CDK6 (induced) | note: promotes HGF-induced DNA synthesis | PMID 15574420; 19881549
- Y373 phosphorylation: ASDTDSSyCIPTAGM | function: molecular association, regulation | protein binding: CDK6 (induced) | note: promotes HGF-induced DNA synthesis | PMID 19881549
- T387 phosphorylation: MSPSRSNtISTVDLN | process: cytoskeletal reorganization | PMID 22751113
- Y447 phosphorylation: SEELDENyVPMNPNS | function: molecular association, regulation | protein binding: SHP-2 (induced); PIK3R1 (induced) | PMID 10978177; 9658397
- Y472 phosphorylation: EPIQEANyVPMTPGT | function: molecular association, regulation | protein binding: SHP-2 (induced); PIK3R1 (induced) | PMID 10978177; 9658397
- S551 phosphorylation: ELQAPVRsPITRSFA | function: intracellular localization | PMID 38448989
- Y589 phosphorylation: SHDSEENyVPMNPNL | function: molecular association, regulation | protein binding: SHP-2 (induced); PIK3R1 (induced) | PMID 10978177; 9658397
- Y627 phosphorylation: KGDKQVEyLDLDLDS | function: molecular association, regulation; phosphorylation | process: cell cycle regulation | protein binding: SYP (induced); SHP-2 (induced); PIK3R1 (induced) | note: Binding of SHP-2 to Gab1 leads to ERK activation. | PMID 11323411; 15574420; 9658397; 9890893
- Y659 phosphorylation: VADERVDyVVVDQQK | function: molecular association, regulation | process: cell cycle regulation; carcinogenesis, induced; cell motility, induced | protein binding: SHP-2 (induced) | PMID 11323411; 34731623
